DnaK protein heat shock protein 70, HSP70; heat shock protein DnaK (dnaK, PA4761)

Organism: Pseudomonas aeruginosa PAO1
Location: Outer Membrane Vesicle
General function: lipoprotein biosynthetic process, DNA replication, protein autophosphorylation, proteolysis, protein folding
Specific function: ATPase activity, ATP binding